Autophagy in VSMCs and its influencing factors
Vascular Smooth Muscle Cells: A Therapeutic Target in Atherosclerosis. Lingna Zhao, et al. Rev Cardiovasc Med. 2025 Jun;26(6). PMC12230849, F6

Autophagy in VSMCs and its influencing factors. VSMCs exhibit three autophagy modes: macroautophagy, microautophagy, and chaperone-mediated autophagy. In VSMCs, cystathionine gamma-lyase (CTH)-hydrogen sulfide (H2S) increases VSMC autophagy through sulfhydration, hydration, and activation of transcription factor EB (TFEB). The activation of P2RY12 downregulates the expression of ATG5, inhibiting the formation of autophagosomes in VSMCs. Small heat shock protein Hsp27 promotes autophagy to exert its anti-atherosclerosis effect. Astragaloside IV (AS-IV) inhibits DUSP5 and autophagy related proteins (LC3 II/I, p62 and Beclin 1), and increases the expression levels of H19, p-ERK1/2, and p-mTOR to inhibit autophagy of VSMCs in AS. miR-130a inhibits VSMC autophagy by inhibiting ATG2B. Downregulation of miR-145-5p promotes the expression of CAMkiδ and development of AS by activating autophagy in human VSMCs through the AMPK/mTOR/ULK1 signaling pathway. lncRNA CTBP1-AS2 promotes the expression of ATG14 and autophagy of VSMCs by inhibiting miR-195-5p. Capsaicin induces autophagy by activating transient receptor potential cation channel subfamily V member 1 (TRPV1). The red arrow represents promotion, the blue round head represents inhibition, the black arrow represents up-regulation or down-regulation, and the gray arrow represents the direction of the process. Created by Figdraw

Text mining of the figure suggests these Homo sapiens genes: TFEB, P2RY12, ATG5, DUSP5, ATG2B, ATG14, TRPV1, H19, MTOR
